# Enolase 1 (ENO1, YGR254W, UniProt P00924); also called 2-phospho-D-glycerate hydro-lyase 1, 2-phosphoglycerate dehydratase 1

Organism: Saccharomyces cerevisiae S288C
EC: 4.2.1.11
Location: Cytoplasm
General function: Involved in magnesium ion binding
Specific function: 2-phospho-D-glycerate = phosphoenolpyruvate + H(2)O

## Pathways
Glycolysis / Gluconeogenesis (ec00010); Methane metabolism (ec00680)

## Metabolites
Phosphoenolpyruvic acid; 2-phospho-D-glyceric acid; water; 2-phospho-d-glycerate

## Gene Ontology
Component: macromolecular complex; protein complex; phosphopyruvate hydratase complex
Function: magnesium ion binding; carbon-oxygen lyase activity; hydro-lyase activity; catalytic activity; lyase activity; phosphopyruvate hydratase activity; binding; ion binding; cation binding; metal ion binding
Process: monosaccharide metabolic process; hexose metabolic process; glucose metabolic process; glucose catabolic process; metabolic process; glycolysis; small molecule metabolic process; alcohol metabolic process

## References
PMID 6256394, PMID 9133741, PMID 9169869, PMID 7005235, PMID 7895733, PMID 7737086, PMID 8634301, PMID 11027610, PMID 11502169, PMID 11875433, PMID 13678299, PMID 14562106, PMID 15665377, PMID 17330950, PMID 17287358, PMID 17563356, PMID 18407956, PMID 3374614, PMID 2645275, PMID 2405163, PMID 8605183, PMID 9376357, PMID 12054465, PMID 12846578